A mathematical model


Species
- PTH: symbol x; initial 2
- active osteoclasts: symbol y; initial 1
- active osteoblasts: symbol z; initial 0.15

Rules and equations
- d(x)/dt = a1 / (k1 + y) - b1 * x
- d(y)/dt = {epsilon * ((a2 + a3 * x) * y * z / (k2 + x^2) - b2 * y) if time >= 0 and time < 10000; epsilon * ((a2 + a3 * x) * y * z / (k2 + x^2) - (b2 * y + kc * y)) if time >= 10000 and time < 27280; epsilon * ((a2 + a3 * x) * y * z / (k2 + x^2) - b2 * y) if time >= 27280 and time < 50320; epsilon * ((a2 + a3 * x) * y * z / (k2 + x^2) - (b2 * y + kc * y)) if time >= 50320 and time < 67600; epsilon * ((a2 + a3 * x) * y * z / (k2 + x^2) - b2 * y) if time >= 67600 and time < 90640; epsilon * ((a2 + a3 * x) * y * z / (k2 + x^2) - (b2 * y + kc * y)) if time >= 90640 and time < 107920}
- d(z)/dt = epsilon * delta * (a4 * x - (a5 * x * z / (k3 + x) + b3 * z))

Parameters
epsilon = 0.1; delta = 0.9; a1 = 0.05; a2 = 0.009; a3 = 0.675; a4 = 0.01; a5 = 0.005; b1 = 0.1; b2 = 0.3; b3 = 0.01; k1 = 0.1; k2 = 0.5
k3 = 0.025; kc = 0.2

This is Rattanakul2003_BoneFormation_Estrogenadministration (BioModels MODEL1012140001).

Publication: PMID 12753937

This a model from the article:
Modeling of bone formation and resorption mediated by parathyroid hormone: response to estrogen/PTH therapy.
Rattanakul C, Lenbury Y, Krishnamara N, Wollkind DJ. Biosystems 2003:70(1):55-72. 12753937 ,
Abstract:
Bone, a major reservoir of body calcium, is under the hormonal control of the parathyroid hormone (PTH). Several aspects of its growth, turnover, and mechanism, occur in the absence of gonadal hormones. Sex steroids such as estrogen, nonetheless, play an important role in bone physiology, and are extremely essential to maintain bone balance in adults. In order to provide a basis for understanding the underlying mechanisms of bone remodeling as it is mediated by PTH, we propose here a mathematical model of the process. The nonlinear system model is then utilized to study the temporal effect of PTH as well as the action of estrogen replacement therapy on bone turnover. Analysis of the model is done on the assumption, supported by reported clinical evidence, that the process is characterized by highly diversified dynamics, which warrants the use of singular perturbation arguments. The model is shown to exhibit limit cycle behavior, which can develop into chaotic dynamics for certain ranges of the system's parametric values. Effects of estrogen and PTH administrations are then investigated by extending on the core model. Analysis of the model seems to indicate that the paradoxical observation that intermittent PTH administration causes net bone deposition while continuous administration causes net bone loss, and certain other reported phenomena may be attributed to the highly diversified dynamics which characterizes this nonlinear remodeling process.
About this model: This model represents the third model from the published paper (eqs 38-40). The model has been built on the core model (which describes changes in the concentration of PTH, the number of osteoclasts and the number of osteoblasts) by considering the effects of exogenous Estrogen administration (for a period of 12 days in an interval of 28 days). This model was taken from the CellML repository and automatically converted to SBML.
The original model was: rattananakul, lenbury, krishnamara, wollkind. (2003) - version01
The original CellML model was created by:
Lloyd, Catherine, May
The University of Auckland
Auckland Bioengineering Institute